7,8-dihydroneopterin triphosphate biosynthesis in Nitratidesulfovibrio vulgaris (strain DP4) (Desulfovibrio vulgaris)

Class: Cofactor biosynthesis

Sub-pathway: 7,8-dihydroneopterin triphosphate from GTP
Step 1 of 1: GTP cyclohydrolase FolE2, gene folE2 (Dvul_0473), UniProt A1VAN0, EC 3.5.4.16
  GTP + H2O = 7,8-dihydroneopterin 3'-triphosphate + formate + H(+) [RHEA:17473]
  Function: Converts GTP to 7,8-dihydroneopterin triphosphate.
  Evidence for the pathway: by sequence model
